A2m (MGI:MGI:2449119)
Organism: Mus musculus
Type: Gene Ontology causal activity model

Annotated activities:
- A2m acts causally upstream of or within stem cell differentiation [direct assay: PMID 19796622]
- A2m has peptidase inhibitor activity [author statement supported by traceable reference: PMID 1280217]
- A2m has protein binding; input Lrp1 [physical interaction: PMID 17920016]